MNXR171947: reaction in the MetaNetX namespace

Reaction: taurine (MNXM282) + docosanoate (MNXM7102) = N-docosanoyl-taurine (MNXM63736) + H2O (WATER)
Mass and charge balanced.
Compounds:
- taurine (MNXM282; chebi:507393), C2H7NO3S, charge 0, SMILES [NH3+]CCS(=O)(=O)[O-]
- docosanoate (MNXM7102; chebi:23858), C22H43O2, charge -1, SMILES CCCCCCCCCCCCCCCCCCCCCC(=O)[O-]
- N-docosanoyl-taurine (MNXM63736; chebi:146196), C24H48NO4S, charge -1, SMILES CCCCCCCCCCCCCCCCCCCCCC(=O)NCCS(=O)(=O)[O-]
- H2O (WATER; mnx:WATER), H2O, charge 0, SMILES [H]O[H]

The same reaction in each source database:
- Rhea 63156: N-docosanoyl-taurine + H2O = docosanoate + taurine
